VHL-TBP1-HIF1A complex

Organism: Homo sapiens

Subunits:
Hypoxia-inducible factor 1-alpha (HIF1A, UniProt Q16665). Functions as a master transcriptional regulator of the adaptive response to hypoxia. Under hypoxic conditions, activates the transcription of over 40 genes, including erythropoietin, glucose transporters, glycolytic enzymes, vascular endothelial growth factor, HILPDA, and other genes whose protein products increase oxygen delivery or facilitate metabolic adaptation to hypoxia. Plays an essential role in embryonic vascularization, tumor angiogenesis and pathophysiology of ischemic disease. Heterodimerizes with ARNT; heterodimer binds to core DNA sequence 5'-TACGTG-3' within the hypoxia response element (HRE) of target gene promoters (By similarity). Activation requires recruitment of transcriptional coactivators such as CREBBP and EP300. Activity is enhanced by interaction with both, NCOA1 or NCOA2. Interaction with redox regulatory protein APEX seems to activate CTAD and potentiates activation by NCOA1 and CREBBP. Involved in the axonal distribution and transport of mitochondria in neurons during hypoxia.
26S protease regulatory subunit 6A (PSMC3, UniProt P17980). The 26S protease is involved in the ATP-dependent degradation of ubiquitinated proteins. The regulatory (or ATPase) complex confers ATP dependency and substrate specificity to the 26S complex (By similarity). In case of HIV-1 infection, suppresses Tat-mediated transactivation.
Von Hippel-Lindau disease tumor suppressor (VHL, UniProt P40337). Involved in the ubiquitination and subsequent proteasomal degradation via the von Hippel-Lindau ubiquitination complex. Seems to act as target recruitment subunit in the E3 ubiquitin ligase complex and recruits hydroxylated hypoxia-inducible factor (HIF) under normoxic conditions. Involved in transcriptional repression through interaction with HIF1A, HIF1AN and histone deacetylases. Ubiquitinates, in an oxygen-responsive manner, ADRB2.